# two-component system, cell cycle sensor histidine kinase DivJ
KEGG ortholog K11357
Symbol: divJ
EC: 2.7.13.3

## Pathways
- Two-component system (map02020)
- Cell cycle - Caulobacter (map04112)

## Functional classification
- KEGG Orthology (KO) > Brite Hierarchies > Protein families: metabolism > Protein kinases
- KEGG Orthology (KO) > Brite Hierarchies > Protein families: signaling and cellular processes > Two-component system
- Enzymes > 2. Transferases > 2.7  Transferring phosphorus-containing groups > 2.7.13  Protein-histidine kinases > 2.7.13.3  histidine kinase
- Protein kinases > Histidine kinases > Cell cycle family [OT]
- Two-component system > Cell cycle family > PleC-PleD (cell fate control)

## Cross-references
- COG: COG0642
- GO: 0000155

## References
- Ohta N et al. A histidine protein kinase homologue required for regulation of bacterial cell division and differentiation. Proc Natl Acad Sci U S A 89:10297-301 (1992) PMID:1438215
- Paul R et al. Allosteric regulation of histidine kinases by their cognate response regulator determines cell fate. Cell 133:452-61 (2008) PMID:18455986 [Caulobacter]
